A pathway in Homo sapiens.

Steps of the pathway:
- Ca²⁺ -> Ca²⁺ (catalysed by CACNA1C)
- Ca²⁺ -> (CAMK2B, CAMK4)
- BDNF binds NTRK2
- NTRK2 -> PIK3CA:PIK3CB:PIK3CD:PIK3R3:PIK3R2:PIK3R1 complex
- NTRK2 -> (HRAS, KRAS, NRAS)
- PIK3CA:PIK3CB:PIK3CD:PIK3R3:PIK3R2:PIK3R1 complex -> (AKT2, AKT1, AKT3) (inhibited by PTEN)
- (AKT2, AKT1, AKT3) -| TSC1:TSC2 complex
- (HRAS, KRAS, NRAS) -> (MAPK3, MAPK1)
- (MAPK3, MAPK1) -| TSC1:TSC2 complex
- GRM1:HOMER1:SHANK3 complex -> PIK3CA:PIK3CB:PIK3CD:PIK3R3:PIK3R2:PIK3R1 complex
- GRIN1:GRIN2A:GRIN2B:GRIN2D:DLG4:SYNGAP1:GRIN3B:GRIN3A:GRIN2C complex -| (HRAS, KRAS, NRAS)
- UBE3A -> ARC
- ARC -> Proteasome
- NF1 -| (HRAS, KRAS, NRAS)
- PRKAA1:PRKAA2:PRKAB1:PRKAB2:PRKAG1:PRKAG2:PRKAG3 complex -> TSC1:TSC2 complex
- GSK3B -> TSC1:TSC2 complex
- (GTP, RHEB) -> (RHEB, GDP) (catalysed by TSC2)
- RHEB -> RPTOR
- Rapamycin -| MTOR
- MTOR -> RPS6KB1
- MTOR -> EIF4EBP1
- MTOR -| Autophagy
- RPS6KB1 -> Cell proliferation
- EIF4EBP1 -> mRNA translation and protein synthesis

Gene products (50): AKT2, PRKAA1, PRKAA2, PRKAB1, PRKAB2, PRKAG1, PRKAG2, PRKAG3, GRM1, GRIN1, GRIN2A, GRIN2B, GRIN2D, PIK3CA, PIK3CB, PIK3CD, PIK3R3, DLG4, HRAS, SYNGAP1, MTOR, GSK3B, MAPK3, HOMER1, KRAS, NTRK2, RPS6KB1, EIF4EBP1, GRIN3B, NF1, UBE3A, BDNF, PTEN, AKT1, TSC1, NRAS, GRIN3A, RHEB, ARC, CACNA1C, CAMK2B, MAPK1, GRIN2C, TSC2, AKT3, RPTOR, SHANK3, PIK3R2, PIK3R1, CAMK4

Small molecules: Rapamycin, Ca²⁺, GTP, GDP

This is the pathway: Synaptic signaling associated with autism spectrum disorder
Homo sapiens pathway, WikiPathways WP4539
Classified as: autism spectrum disorder; mTOR signaling pathway; neuron

Changes in mTOR activation are believed to be a risk factor for ASD. mTOR is regulated by the TCS1/2 complex, and several signaling pathways upstream of TSC1/2 positively or negatively regulate this complex, including PI3K-AKT, Ras–ERK, LKB1–AMPK and Wnt–GSK3β pathways.
The mTOR pathway is also regulated by brain‐derived neurotrophic factor (BDNF), which plays a key role in the development and the plasticity of the central nervous system and is considered a risk factor for ASD. Increased levels of BDNF concentration have been observed in the serum and brain of patients with ASD. 
mTOR is a key modulator of protein synthesis and thus blocks the activation of cell autophagy and promotes cell proliferation, growth, and differentiation.
Proteasome activity is also affected by neuronal activity, via increased expression of UBE3A through transcription factor MEF2, which leads to the internalization of AMPA-R. 
Variations in the calcium channel CACNA1C are also associated with ASD and Timothy syndrome. 
Adapted from figure 1 in Daghsni et al.

Diagram labels: NMDA receptor; AMPR; Synapse; PI3K; AMPK
References:
- Daghsni M et al. (2018) Autism throughout genetics: Perusal of the implication of ion channels. Brain Behav. PMID 29934975